DDX23: innate immunity interactions
Curated in InnateDB. Organism: Homo sapiens.

- SUZ12 interacts with DDX23 (physical association). anti bait coimmunoprecipitation, epithelial cell, prostate gland, PMID 24457600; affinity chromatography technology, PMID 24457600